Defective AMN causes MGA1

Organism: Homo sapiens
Source: Reactome R-HSA-3359462

Parent pathway: Defects in cobalamin (B12) metabolism

Defects in AMN cause recessive hereditary megaloblastic anemia 1 (RH-MGA1 aka MGA1 Norwegian type or Imerslund-Grasbeck syndrome, I-GS; MIM:261100). The Norwegian cases described by Imerslund were due to defects in AMN (Imerslund 1960). The resultant malabsorption of Cbl (vitamin B12) leads to impaired B12-dependent folate metabolism and ultimately impaired thymine synthesis and DNA replication.
References, PMID: 13852753

Steps:

1. Defective AMN does not transport GIF:Cbl
In preparation for internalisation, the gastric intrinsic factor:cobalamin (GIF:Cbl) complex interacts with the cubilin:protein amnionless complex (CUBN:AMN, Cubam). CUBN is a multisubstrate cell surface receptor facilitating uptake of lipoproteins, vitamins and iron. Protein amnionless (AMN) is a necessary component which directs subcellular localization and endocytosis of GIF:Cbl. Defects in AMN cause recessive hereditary megaloblastic anemia 1 (RH-MGA1 aka MGA1 Norwegian type or Imerslund-Grasbeck syndrome, I-GS; MIM:261100). The Finnish cases described by Grasbeck et al. were caused by defects in CUBN whereas the Norwegian cases described by Imerslund were due to defects in AMN (Grasbeck et al. 1960, Imerslund 1960 respectively). The resultant malabsorption of Cbl (vitamin B12) leads to impaired B12-dependent folate metabolism and ultimately impaired thymine synthesis and DNA replication. Cells involved in erythropoiesis are particularly affected. Two common mutations in AMN are T34I and G5Afs*12 (Tanner et al. 2003).
Failed reaction: it does not take place, and no products form. Normal inputs: CBLIF:RCbl [extracellular region] + CUBN:AMN mutants [plasma membrane]
Where:
  CBLIF:RCbl = complex of RCbl, CBLIF
  RCbl = R-cob(III)alamin
  CUBN:AMN mutants = complex of AMN mutants, CUBN
  AMN mutants = any of AMN G5Afs*12, AMN T41I
  AMN G5Afs*12: with Replacement of residues 5 to 15 by AGSCCGCSSAH
References, PMID: 12590260, 13828999, 13852753

Genes (3): AMN, CBLIF, CUBN